Organism: Homo sapiens
Location: Mitochondrion
General function: Involved in GTP binding
Specific function: Mitochondrial GTPase. May be involved in assembly of the large ribosomal subunit
Domains: MMR_HSR1 (PF01926)

Associated metabolites
Guanosine triphosphate

Gene Ontology
Component: cell part; intracellular
Function: gtp binding; guanyl ribonucleotide binding; guanyl nucleotide binding; purine nucleotide binding; nucleotide binding; binding

References
PMID 14702039, PMID 15489334, PMID 15164054, PMID 12808030

Protein: Mitochondrial GTPase 1 (gene MTG1, UniProt Q9BT17, HMDBP08488, locus 10q26.3); also called GTP-binding protein 7